MNXR206291: reaction in the MetaNetX namespace

Reaction: 1-Pentadecanoylglycerophosphoethanolamine (C15:0 Pe) (MNXM1560717) [side 1] + H(+) (MNXM1) [side 2] + ADP (MNXM40333) [side 2] + phosphate (MNXM9) [side 2] = 1-Pentadecanoylglycerophosphoethanolamine (C15:0 Pe) (MNXM1560717) [side 2] + ATP (MNXM3) [side 2] + H2O (WATER) [side 2]
Mass and charge balanced. Transport between compartments.
Compounds:
- 1-Pentadecanoylglycerophosphoethanolamine (C15:0 Pe) (MNXM1560717; vmhM:pe15_hs), C20H42NO7P, charge 0, SMILES CCCCCCCCCCCCCCC(=O)OC(CO)COP(=O)(O)OCCN
- H(+) (MNXM1; mnx:PROTON), H, charge 1, SMILES [H+]
- ADP (MNXM40333; chebi:456216), C10H12N5O10P2, charge -3, SMILES NC1=NC=NC2=C1N=CN2[C@@H]1O[C@H](COP(=O)([O-])OP(=O)([O-])[O-])[C@@H](O)[C@H]1O
- phosphate (MNXM9; chebi:43474), HO4P, charge -2, SMILES [H]OP(=O)([O-])[O-]
- ATP (MNXM3; chebi:30616), C10H12N5O13P3, charge -4, SMILES NC1=NC=NC2=C1N=CN2[C@@H]1O[C@H](COP(=O)([O-])OP(=O)([O-])OP(=O)([O-])[O-])[C@@H](O)[C@H]1O
- H2O (WATER; mnx:WATER), H2O, charge 0, SMILES [H]O[H]

The same reaction in each source database:
- VMH PE15_HSABCt: Water [cytosol] + ATP [cytosol] + 1-Pentadecanoylglycerophosphoethanolamine (C15:0 Pe) [cytosol] => h [cytosol] + ADP [cytosol] + hydrogenphosphate [cytosol] + 1-Pentadecanoylglycerophosphoethanolamine (C15:0 Pe) [extracellular]
